MAL32 (SGD:S000000503)
GO-CAM causal activity model. Organism: Saccharomyces cerevisiae S288C.

Annotated activities:
- MAL32 has alpha-1,4-glucosidase activity [PMID 20471265]
- MAL32 has glucan 1,4-alpha-maltotriohydrolase activity [PMID 20471265]
- MAL32 acts in maltose catabolic process [PMID 21873635]
- MAL32 acts in sucrose catabolic process [PMID 20471265]
Other statements:
- MAL32 (located in plasma membrane) [PMID 16622836]